# MEF2D (myocyte enhancer factor 2D)

Organism: Homo sapiens
Source: PhosphoSitePlus regulatory sites

Modified sites with a known effect (7):
- S98 phosphorylation: KGFNGCDsPEPDGED | domain HJURP_C | function: molecular association, regulation; ubiquitination | protein binding: SKP2 (induced) | PMID 25733682
- S110 phosphorylation: GEDSLEQsPLLEDKY | domain HJURP_C | function: molecular association, regulation; ubiquitination | protein binding: SKP2 (induced) | PMID 25733682
- S180 phosphorylation: LTDPRLLsPQQPALQ | process: transcription, induced | note: IEG genes during preBCR signaling | PMID 26660426
- S251 phosphorylation: NKVIPAKsPPPPTHS | function: intracellular localization; activity, inhibited | process: transcription, inhibited | note: phosphorylation of this site inhibits MEF2D import into the nucleus | PMID 34109727
- K267 dimethylation: QLGAPSRkPDLRVIT | function: molecular association, regulation | process: cell differentiation, inhibited; transcription, inhibited | other binding: DNA (disrupted) | PMID 24078251
- K267 monomethylation: QLGAPSRkPDLRVIT | function: molecular association, regulation | process: cell differentiation, inhibited; transcription, inhibited | other binding: DNA (disrupted) | PMID 24078251
- S444 phosphorylation: SIKSEPVsPSRERSP | function: sumoylation; molecular association, regulation; acetylation; intracellular localization; activity, inhibited | process: neural plasticity; transcription, inhibited | protein binding: p300 (disrupted); HDAC5 (induced) | other binding: DNA (disrupted) | PMID 16356933; 30523159; 30699340; 37458356

Protein type: DNA-binding; Transcription factor
UniProt: Q14814
